One lipid class (a kind of Ganglioside GD1a alpha), from SwissLipids.
SMILES: CCCCCCCCCCCCC\C=C\[C@@H](O)[C@H](CO[C@@H]1O[C@H](CO)[C@@H](O[C@@H]2O[C@H](CO)[C@H](O[C@@H]3O[C@H](CO[C@@]4(C[C@H](O)[C@@H](NC(C)=O)[C@@H](O4)[C@H](O)[C@H](O)CO)C([O-])=O)[C@H](O)[C@H](O[C@@H]4O[C@H](CO)[C@H](O)[C@H](O[C@@]5(C[C@H](O)[C@@H](NC(C)=O)[C@@H](O5)[C@H](O)[C@H](O)CO)C([O-])=O)[C@H]4O)[C@H]3NC(C)=O)[C@H](O)[C@H]2O)[C@H](O)[C@H]1O)NC([*])=O

This is Ganglioside GD1a alpha (d18:1(4E)).